Relations of Homo sapiens OR6S1 in Comparative Toxicogenomics Database, through Pathway Commons

OR6S1 is affected by benzo[a]pyrene [PMID 27901495]; cadmium atom [PMID 24376830].